Pathway: L-fucose metabolism
Organism: Salmonella agona (strain SL483)

Class: Carbohydrate metabolism

Member: L-fucose mutarotase, gene fucU (SeAg_B3123), UniProt B5F4S5, EC 5.1.3.29
  alpha-L-fucose = beta-L-fucose [RHEA:25580]
  Location: Cytoplasm
  Function: Involved in the anomeric conversion of L-fucose.
  Evidence for the pathway: by sequence model
